Benactyzine
Danio rerio, Comparative Toxicogenomics Database, MeSH D001535

Effects on cell and tissue processes:
- Benactyzine inhibits the reaction [O,O-diethyl O-3,5,6-trichloro-2-pyridyl phosphate results in increased head development], in Head (PMID 27655295)
